Activation, caspases leads to Increase, Cell death
Key event relationship 3051, AOP-Wiki
Upstream event: Activation, caspases
Downstream event: Increase, Cell death

Part of:
- Calcium overload in dopaminergic neurons of the substantia nigra leading to parkinsonian motor deficits (AOP 464)